Reaction: PMF (MNXM01) [side 1] + (9Z,12Z)-octadecadienoate (MNXM1108069) [side 1] + ATP (MNXM3) [side 2] + CoA (MNXM727276) [side 2] = PMF (MNXM01) [side 2] + diphosphate (MNXM11) [side 2] + AMP (MNXM728294) [side 2] + (9Z,12Z)-octadecadienoyl-CoA (MNXM735506) [side 2]
Mass and charge balanced. Transport between compartments.
Compounds:
- PMF (MNXM01; mnx:PMF), H, charge 1, SMILES [H+]
- (9Z,12Z)-octadecadienoate (MNXM1108069; chebi:30245), C18H31O2, charge -1, SMILES CCCCC/C=C\C/C=C\CCCCCCCC(=O)[O-]
- ATP (MNXM3; chebi:30616), C10H12N5O13P3, charge -4, SMILES NC1=NC=NC2=C1N=CN2[C@@H]1O[C@H](COP(=O)([O-])OP(=O)([O-])OP(=O)([O-])[O-])[C@@H](O)[C@H]1O
- CoA (MNXM727276; chebi:57287), C21H32N7O16P3S, charge -4, SMILES CC(C)(COP(=O)([O-])OP(=O)([O-])OC[C@H]1O[C@@H](N2C=NC3=C2N=CN=C3N)[C@H](O)[C@@H]1OP(=O)([O-])[O-])[C@@H](O)C(=O)NCCC(=O)NCCS
- diphosphate (MNXM11; chebi:33019), HO7P2, charge -3, SMILES [H]OP(=O)([O-])OP(=O)([O-])[O-]
- AMP (MNXM728294; chebi:456215), C10H12N5O7P, charge -2, SMILES NC1=NC=NC2=C1N=CN2[C@@H]1O[C@H](COP(=O)([O-])[O-])[C@@H](O)[C@H]1O
- (9Z,12Z)-octadecadienoyl-CoA (MNXM735506; chebi:57383), C39H62N7O17P3S, charge -4, SMILES CCCCC/C=C\C/C=C\CCCCCCCC(=O)SCCNC(=O)CCNC(=O)[C@H](O)C(C)(C)COP(=O)([O-])OP(=O)([O-])OC[C@H]1O[C@@H](N2C=NC3=C2N=CN=C3N)[C@H](O)[C@@H]1OP(=O)([O-])[O-]

The same reaction in each source database:
- BiGG: AMP C10H12N5O7P [cytosol] + H+ [cytosol] + Diphosphate [cytosol] + Linoleic coenzyme A [cytosol] = ATP C10H12N5O13P3 [cytosol] + Coenzyme A [cytosol] + H+ [periplasm] + Linoleic acid (all cis C18:2) n-6 [periplasm]
- Rhea: (9Z,12Z)-octadecadienoate(out) + ATP(in) + CoA(in) + H(+)(out) = (9Z,12Z)-octadecadienoyl-CoA(in) + AMP(in) + diphosphate(in) + H(+)(in)

Names: Fatty acid CoA ligase linoleic acid transport via vectoral Co A coupling

Source identifiers: BiGG FACOAL182t2pp, Rhea 51852
MetaNetX MNXR157253
